sinularin
Homo sapiens, Comparative Toxicogenomics Database, MeSH C574383

Sinularin results in increased cleavage of protein:
- CASP3, CASP8, CASP9, PARP1 (PMID 28548367)

Sinularin results in decreased phosphorylation of protein:
- CCNB1, CDK1 (PMID 28548367)

Interactions in context:
- Acetylcysteine promotes the reaction [sinularin results in increased cleavage of CASP3 protein] (PMID 28548367)
- Acetylcysteine inhibits the reaction [sinularin results in increased cleavage of CASP8 protein] (PMID 28548367)
- Acetylcysteine inhibits the reaction [sinularin results in increased cleavage of CASP9 protein] (PMID 28548367)
- Acetylcysteine inhibits the reaction [sinularin results in decreased phosphorylation of CCNB1 protein] (PMID 28548367)
- Acetylcysteine inhibits the reaction [sinularin results in decreased phosphorylation of CDK1 protein] (PMID 28548367)
- Acetylcysteine inhibits the reaction [sinularin results in increased cleavage of PARP1 protein] (PMID 28548367)

Effects on cell and tissue processes:
- Acetylcysteine inhibits the reaction [sinularin results in increased apoptotic process], in Gingiva, Cell Line, Tumor (PMID 28548367)
- sinularin results in increased apoptotic process, in Gingiva, Cell Line, Tumor (PMID 28548367)
- sinularin results in increased cell death, in Tongue, Cell Line, Tumor (PMID 28548367)
- Acetylcysteine inhibits the reaction [sinularin results in decreased cell population proliferation], in Tongue, Cell Line, Tumor (PMID 28548367)
- Acetylcysteine inhibits the reaction [sinularin results in decreased cell population proliferation], in Gingiva, Cell Line, Tumor (PMID 28548367)
- sinularin results in decreased cell population proliferation, in Tongue, Cell Line, Tumor (PMID 28548367)
- sinularin results in decreased cell population proliferation, in Gingiva, Cell Line, Tumor (PMID 28548367)
- Acetylcysteine inhibits the reaction [sinularin results in increased negative regulation of mitotic cell cycle], in Gingiva, Cell Line, Tumor (PMID 28548367)
- sinularin results in increased negative regulation of mitotic cell cycle, in Gingiva, Cell Line, Tumor (PMID 28548367)
- Acetylcysteine inhibits the reaction [sinularin results in increased reactive oxygen species biosynthetic process], in Gingiva, Cell Line, Tumor (PMID 28548367)
- sinularin results in increased reactive oxygen species biosynthetic process, in Gingiva, Cell Line, Tumor (PMID 28548367)
